3-Mercapto-lactic acid (Homo sapiens): relations recorded in Recon X
These relations were computed from reaction records, so a cited paper may support only one of the underlying steps.

3-Mercapto-lactic acid is produced from 3-mercaptopyruvate [PMID 7054184].
3-Mercapto-lactic acid is used to produce 3-mercaptolactate-cysteine disulfide [PMID 6945862]; 3-mercaptopyruvate [PMID 7054184].
3-Mercapto-lactic acid reacts with L-cysteine [PMID 6945862].